Organism: Staphylococcus epidermidis (strain ATCC 12228 / FDA PCI 1200)

Sub-pathway: 7,8-dihydroneopterin triphosphate from GTP
Step 1 of 1: GTP cyclohydrolase FolE2, gene folE2 (SE_0337), UniProt Q8CTR6, EC 3.5.4.16
  GTP + H2O = 7,8-dihydroneopterin 3'-triphosphate + formate + H(+) [RHEA:17473]
  Evidence for the pathway: by sequence model

Pathway: 7,8-dihydroneopterin triphosphate biosynthesis (cofactor biosynthesis) in Staphylococcus epidermidis (strain ATCC 12228 / FDA PCI 1200).
